MNXR165351: unspecific monooxygenase

Reaction: 6beta,17beta-dihydroxyandrost-4-en-3-one + an oxidized flavin + H2O = testosterone + a reduced flavin + O2
Not balanced or not checked.
Compounds:
- 6beta,17beta-dihydroxyandrost-4-en-3-one (MNXM1107925; chebi:34477), C19H28O3, charge 0, SMILES C[C@]12CC[C@H]3[C@@H](C[C@@H](O)C4=CC(=O)CC[C@@]43C)[C@@H]1CC[C@@H]2O
- an oxidized flavin (MNXM729100; chebi:60531), C12H8N4O2*, charge -1, SMILES [*]N1C2=CC(C)=C(C)C=C2N=C2C(=O)[N-]C(=O)N=C21
- H2O (WATER; mnx:WATER), H2O, charge 0, SMILES [H]O[H]
- testosterone (MNXM1363892; chebi:17347), C19H28O2, charge 0, SMILES C[C@]12CC[C@H]3[C@@H](CCC4=CC(=O)CC[C@@]43C)[C@@H]1CC[C@@H]2O
- a reduced flavin (MNXM728238; chebi:62787), C12H11N4O2*, charge 0, SMILES [*]N1C2=CC(C)=C(C)C=C2NC2=C1NC(=O)NC2=O
- O2 (MNXM735438; chebi:15379), O2, charge 0, SMILES O=O
EC numbers: 1.14.14.1 (unspecific monooxygenase)

The same reaction in each source database:
- MetaCyc RXN66-591: testosterone + a reduced [NADPH-hemoprotein reductase] + dioxygen => 6-beta-hydroxytestosterone + an oxidized [NADPH-hemoprotein reductase] + H2O
